A compound

Properties
* Formula: C17H14O5
* Exact mass: 298.0841
* Mol weight: 298.29

Classification
* Pesticides > Obsolete pesticides > Rodenticides > Coumarin rodenticides

Name of this compound: Coumafuryl
KEGG compound C18599
Also called: Fumarin

Cross-references
* CAS: 117-52-2
* PubChem: 124489273
